ysnB
Bacillus subtilis 168, DBTBS 4.1

Genes
Genes Synonyms Direction Genome position Function COG ID
ysnB
- 2900020..2900529 COG0622R

Operon evidence: Genome analysis
Reference: Wipat A, et al. (1996)
Comments: The terminator proposed by Wipat et al. lacks a T-stretch.

Promoters

No Data

Terminator

No Data
